guadinomine B biosynthesis (MetaCyc pathway; reactions matched in BKMS-react)

1. L-arginine + glycine = L-ornithine + guanidinoacetate
   enzyme: glycine amidinotransferase (EC 2.1.4.1) [Homo sapiens GATM; Mus musculus Gatm]
   note: natural substrates
   ids: KEGG R00565; MetaCyc GLYCINE-AMIDINOTRANSFERASE-RXN; SABIO-RK 975; BRENDA BR43955
2. ATP + hydrogencarbonate = ADP + carboxyphosphate
   enzyme: carbamoyl-phosphate synthase (ammonia) (EC 6.3.4.16) [Homo sapiens CPS1, CAD; Mus musculus Cps1, Cad; Saccharomyces cerevisiae S288C CPA2, URA2; Escherichia coli K-12 carB; Arabidopsis thaliana CARB; Bacillus subtilis subsp. subtilis str. 168 pyrAB, carB]; carbamoyl-phosphate synthase (glutamine-hydrolysing) (EC 6.3.5.5) [Homo sapiens CAD; Mus musculus Cad; Saccharomyces cerevisiae S288C CPA1, CPA2, URA2; Escherichia coli K-12 carA, carB; Arabidopsis thaliana CARA, CARB; Bacillus subtilis subsp. subtilis str. 168 pyrAA, pyrAB, carA, carB]; no enzyme assigned
   note: natural substrates
   ids: MetaCyc RXN-16909; BRENDA BR51477
3. ATP + L-serine + holo-[L-seryl-carrier protein] = AMP + diphosphate + L-seryl-[L-seryl-carrier protein]
   enzyme: L-serine-[L-seryl-carrier protein] ligase (EC 6.2.1.72) [Escherichia coli K-12 entF]
   note: natural substrates, protein
   ids: MetaCyc RXN-16906; BRENDA BR53317
4. guanidinoacetyl-[polyketide synthase] + aminomalonyl-[L-seryl-carrier protein] + malonyl-CoA + L-glutamate + NADPH + H+ = (2S,3S,7R)-2-amino-3-amino-7-hydroxy-8-(2-iminoimidazolidin-4-yl)octanoyl-[GdnH polyketide synthase] + coenzyme A + 2-oxoglutarate + holo-[L-seryl-carrier protein] + CO2 + H2O + NADP+
   enzyme:  (EC 2.3.1)
   note: natural substrates, generic, polymer, protein
   ids: MetaCyc RXN-16900
5. (2S,3S,7R)-2,3-diamino-8-(1-carbamoyl-2-iminoimidazolidin-4-yl)-7-hydroxyoctanoate + L-alanyl-L-valine = 6-dehydroguadinomine B + H2O + H+
   enzyme: no enzyme assigned
   note: natural substrates
   ids: MetaCyc RXN-16901
6. 6-dehydroguadinomine B + 2-oxoglutarate + dioxygen = guadinomine B + succinate + CO2
   enzyme:  (EC 1.14.11.M1)
   note: natural substrates
   ids: MetaCyc RXN-16902
7. guanidinoacetate + holo acp domain within a [polyketide synthase] + ATP = guanidinoacetyl-[polyketide synthase] + AMP + diphosphate
   enzyme:  (EC 6.2.1)
   note: natural substrates, generic, polymer, protein
   ids: MetaCyc RXN-20452
8. NH3 + carboxyphosphate = carbamate + phosphate
   enzyme: no enzyme assigned; carbamoyl-phosphate synthase (ammonia) (EC 6.3.4.16) [Homo sapiens CPS1, CAD; Mus musculus Cps1, Cad; Saccharomyces cerevisiae S288C CPA2, URA2; Escherichia coli K-12 carB; Arabidopsis thaliana CARB; Bacillus subtilis subsp. subtilis str. 168 pyrAB, carB]; carbamoyl-phosphate synthase (glutamine-hydrolysing) (EC 6.3.5.5) [Homo sapiens CAD; Mus musculus Cad; Saccharomyces cerevisiae S288C CPA1, CPA2, URA2; Escherichia coli K-12 carA, carB; Arabidopsis thaliana CARA, CARB; Bacillus subtilis subsp. subtilis str. 168 pyrAA, pyrAB, carA, carB]
   note: natural substrates
   ids: MetaCyc RXN-16910,RXN-22736; BRENDA BR51478
9. L-seryl-[L-seryl-carrier protein] + NAD+ = 2-aminomalonyl semialdehyde-[L-seryl-carrier protein] + NADH + H+
   enzyme:  (EC 1.1.1)
   note: natural substrates, protein
   ids: MetaCyc RXN-16907
10. (2S,3S,7R)-2-amino-3-amino-7-hydroxy-8-(2-iminoimidazolidin-4-yl)octanoyl-[GdnH polyketide synthase] + H2O = (2S,3S,7R)-2-amino-3-amino-7-hydroxy-8-(2-iminoimidazolidin-4-yl)octanoate + [GdnH polyketide synthase/acyl-carrier protein] + H+
   enzyme: no enzyme assigned
   note: natural substrates, generic, polymer, protein
   ids: MetaCyc RXN-16913
11. ATP + carbamate = ADP + carbamoyl phosphate
   enzyme: biotin carboxylase (EC 6.3.4.14) [Saccharomyces cerevisiae S288C ACC1, HFA1; Escherichia coli K-12 accC; Arabidopsis thaliana ACC1, ACC2, CAC2; Bacillus subtilis subsp. subtilis str. 168 accC1, accC2]; carbamoyl-phosphate synthase (ammonia) (EC 6.3.4.16) [Homo sapiens CPS1, CAD; Mus musculus Cps1, Cad; Saccharomyces cerevisiae S288C CPA2, URA2; Escherichia coli K-12 carB; Arabidopsis thaliana CARB; Bacillus subtilis subsp. subtilis str. 168 pyrAB, carB]; carbamoyl-phosphate synthase (glutamine-hydrolysing) (EC 6.3.5.5) [Homo sapiens CAD; Mus musculus Cad; Saccharomyces cerevisiae S288C CPA1, CPA2, URA2; Escherichia coli K-12 carA, carB; Arabidopsis thaliana CARA, CARB; Bacillus subtilis subsp. subtilis str. 168 pyrAA, pyrAB, carA, carB]; no enzyme assigned; carbamate kinase (EC 2.7.2.2) [Escherichia coli K-12 allK]
   note: the first step of the two-step reaction (see R00150, R01395+R12185)   the last step of the multi-step reaction (see R00575, R00256+R10948+R10949+R01395); natural substrates, multi-step reaction
   ids: KEGG R01395; MetaCyc RXN-14196; SABIO-RK 1589; BRENDA BR51479
12. 2-aminomalonyl semialdehyde-[L-seryl-carrier protein] + H2O + FAD = aminomalonyl-[L-seryl-carrier protein] + FADH2
   enzyme:  (EC 1.2.98)
   note: natural substrates, protein
   ids: MetaCyc RXN-16908
13. carbamoyl phosphate + (2S,3S,7R)-2-amino-3-amino-7-hydroxy-8-(2-iminoimidazolidin-4-yl)octanoate = (2S,3S,7R)-2,3-diamino-8-(1-carbamoyl-2-iminoimidazolidin-4-yl)-7-hydroxyoctanoate + phosphate
   enzyme:  (EC 2.1.3)
   note: natural substrates
   ids: MetaCyc RXN-16912
Gene names in square brackets are Swiss-Prot proteins with that EC number.